Organism: Jannaschia sp. (strain CCS1)

Member: N-acetylmuramic acid 6-phosphate etherase, gene murQ (Jann_3803), UniProt Q28KP2, EC 4.2.1.126
  N-acetyl-D-muramate 6-phosphate + H2O = N-acetyl-D-glucosamine 6-phosphate + (R)-lactate [RHEA:26410]
  Function: Specifically catalyzes the cleavage of the D-lactyl ether substituent of MurNAc 6-phosphate, producing GlcNAc 6-phosphate and D-lactate. Together with AnmK, is also required for the utilization of anhydro-N-acetylmuramic acid (anhMurNAc) either imported from the medium or derived from its own cell wall murein, and thus plays a role in cell wall recycling.
  Evidence for the pathway: by sequence model

Pathway: N-acetylmuramate degradation (amino-sugar metabolism) in Jannaschia sp. (strain CCS1).
